# (R)-flurocarazolol
Type: synthetic organic

Targets:
- 5-HT1A receptor [HTR1A] (antagonist; pKi 6.5; human; PMID 11512051)
- 5-HT1B receptor [HTR1B] (antagonist; pKi 6.1; human; PMID 11512051)